Dasatinib (part 1 of 2)
Homo sapiens, Comparative Toxicogenomics Database, MeSH D000069439

Dasatinib results in decreased expression of mRNA:
- AK5, ANLN, AOX1, APOBEC3B, ARHGAP11A, ARHGAP18, ARHGAP22, ASF1B, ASPM, ATAD2, ATAD5, AURKA, AURKB, BIRC5, BMAL2, BORA, BRCA1, BRCA2, BUB1, BUB1B, C18orf54, CD274, CDC20, CDC25A, CDC25C, CDC45, CDC6, CDC7, CDCA2, CDCA3, CDCA5, CDCA8, CDK1, CDK2, CDKN3, CENPA, CENPE, CENPF, CENPH, CENPI, CENPK, CENPL, CENPN, CENPO, CENPU, CENPW, CEP128, CEP152, CIP2A, CKAP2L, CKS1B, CKS2, CLSPN, CPA4, DCBLD2, DDIAS, DDX39A, DEPDC1, DEPDC1B, DHFR, DIAPH3, DKK1, DLEU2, DLGAP5, DNA2, DSN1, DTL, E2F7, ECT2, ELOVL6, ENPP1, EXO1, EZH2, FAM111B, FAM180A, RUMY4, FANCA, FANCD2, FANCI, FANCM, FBXO5, FEN1, FGF5, FIGNL1, FIRRM, FOXM1, G0S2, GAS2L3, GEN1, GINS1, GINS2, GINS4, H1-1, H1-4, H1-5, H2AC21, H2AZ1, H2BC14, H2BC3, H2BC9, HAS2, HBEGF, HELLS, HERC2P10, HERC4, HJURP, HMGA2, HMGB2, HMMR, IQGAP3, ITGA6, ITGB3BP, KCNK2, KIF20B, KIF23, KIF2C, KIF4A, KIFC1, KNSTRN, KNTC1, KPNA2, LMNB1, LPXN, LRR1, MAD2L1, MALL, MARCHF3, MASTL, MCM10, MCM6, MCM7, MCM8, MELK, MGME1, MIS18A, MIS18BP1, MKI67, MMP1, MMS22L, MND1, MSH2, MTBP, MTFR2, MYBL1, MYBL2, MYPN, NCAPD2, NCAPD3, NCAPG, NCAPG2 (PMID 20579391)
- NCAPH, NCEH1, NDC1, NDC80, NEFM, NEMP1, NSD2, NUSAP1, ORC1, ORC6, PARPBP, PBK, PCLAF, PIMREG, PLAU, PLK1, PLK4, POLA1, POLA2, POLE2, POLQ, POLR3G, PRC1, PRIM1, PRIM2, PRR11, PSMC3IP, PTTG1, PTX3, RACGAP1, RAD51, RFC2, RFC3, RFC4, RFC5, RFWD3, RFX8, RGMB, RGS4, RNASEH2A, RNU5F-1, RPSAP52, RRM1, RRM2, SEMA3A, SERPINB2, SERPINB7, SGO1, SGO2, SHCBP1, SKA1, SKA3, SLC16A6, SLC20A1, SLFN11, SMC2, SMC4, SNORD14E, SNORD30, SNORD50B, SPRY2, STC1, STEAP1, STEAP1B, STIL, STMN1, TACC3, TCF19, TDP1, TEX30, TICRR, TIMELESS, TIPIN, TK1, TMPO, TOP2A, TPX2, TRIP13, TRPA1, TTK, UBE2S, UBE2T, UHRF1, VEPH1, VRK1, WDHD1, WDR76, XRCC2, ZWILCH, ZWINT (PMID 20579391)
- BCL2 (PMID 20629079)

Dasatinib results in increased expression of mRNA:
- A2M, ABCA1, ABCC3, ABHD4, ACAN, ACTA2, ACTC1, ACTG2, ADAMTS5, AKR1C3, ALDH1A1, ALDH1L2, ALDH2, ALKAL1, ALPK2, AMIGO2, ANGPTL2, ANKH, ANTXR1, AOPEP, ARMC9, ASNS, BGN, C1orf198, C1R, C1S, CACNA1C, CALCOCO1, CARMN, CD302, CES1, CHAC1, CHI3L1, CLU, CNN1, CNNM2, COL11A1, COL3A1, COL4A1, COL4A2, CPQ, CRISPLD2, CRYAB, CYP1B1, DACT1, DDIT4, DEPP1, DEPTOR, DHRS3, DPP4, ECH1, EDIL3, EFEMP1, ELN, EPAS1, EPHX1, FBLN5, FBXO32, FGF9, FGL2, FHL1, GASK1B, GLIPR2, GPC4, GPNMB, GREM2, GSTM5, HAPLN3, HEG1, HEPH, HMCN1, HTR2B, HTRA1, IGF2, IGFBP5, IGFBP7, IL6, IRAG1, ITGA11, ITGAV, ITPR1, JAG1, JMY, LAMB1, LBH, LIMCH1, LINC00312, LMCD1, LMOD1, LRP1, LSAMP, LUM, MAMDC2, MCAM, MDGA1, MFAP4, MFGE8, MGP, MYH10, MYH11, MYLK, NEO1, NNMT, NREP, NRP2, NRXN3, NUAK1, PBX1, PCK2, PCMTD1, PDE3A, PDGFRB, PLEKHH2, PLN, PLSCR4, PLXDC2, PODN, PODNL1, PPP1R3C, PSAT1, PTGIS, RASSF2, RAVER2, RDH10, RECK, ROR1, SDC2, SELENOP, SLC1A4, SLC40A1, SLC6A6, SMIM43, SOX4, STK38L, SULF1, SULF2, SVEP1, SYNPO2, SYT15, TCP11L2, TGFB2, THBS2, THBS3, TM6SF1, TNS3, TP53INP1, TPD52L1, TSPAN2, TXNIP, VLDLR (PMID 20579391)
- AGPS, ARPP19 (PMID 29266867)
- CXCL10, IFIT3 (PMID 23825585)

Dasatinib results in decreased expression of protein:
- CCL1, CCL2, CCL3, CCL4, CCL5, CD38, CD69, CSF2, CXCL1, CXCL10, CXCL12, CXCL8, IFNG, IL1R1, IL2, IL5, IL6, TNF (PMID 17962511)
- ANPEP, CD164, CD63, ENPP3 (PMID 18180381)
- BCL2, BCL2L1, MCL1 (PMID 18550857)
- CCND1, CCND3 (PMID 16740687)
- CDKN1A, TP53 (PMID 29266867)
- CTSB (PMID 32512068)
- MKI67 (PMID 20682659)
- MYC (PMID 23825585)

Dasatinib results in decreased phosphorylation of protein:
- AKT1, PIK3R1, STAT5A (PMID 29266867)
- EGFR, SRC (PMID 19398150)
- FLT3, KIT (PMID 20145167)
- MAPK1, MAPK3 (PMID 18550857)
- PXN, STAT3 (PMID 20682659)
- CRKL (PMID 17020995)
- HCK (PMID 18180381)
- MET (PMID 21106725)
- MTOR (PMID 20629079)
- NR1H4 (PMID 30996006)
- PDGFRB (PMID 20664932)
- PTK2 (PMID 16740687)
- RPS6 (PMID 17962511)
- SMAD3 (PMID 31652400)

Dasatinib binds to protein:
- CSK, EPHA5, EPHB4, FGR, FRK, FYN, HSPA8, KIT, MAP3K20, MAPK14, PPAT, SRC, TEC, YES1 (PMID 18180381)
- ABL1, ABL2 (PMID 17684099)

Dasatinib results in decreased activity of protein:
- CCL2, CXCL8 (PMID 32512068)
- CYP1A1, CYP1B1 (PMID 33814510)
- LCK, LYN (PMID 18550857)
- ABCB11 (PMID 23956101)
- PKMYT1 (PMID 29941193)
- SRC (PMID 21106725)
- TGFB1 (PMID 31652400)

Dasatinib results in increased cleavage of protein:
- CASP3, CASP7, CASP8, CASP9 (PMID 18550857)
- PARP1 (PMID 29266867)

Dasatinib results in decreased phosphorylation of protein mutant form:
- ABL1, BCR (PMID 17020995)
- FIP1L1, PDGFRA (PMID 18619723)

Dasatinib results in increased expression of protein:
- CDKN1A (PMID 20145167)
- CDKN1B (PMID 16740687)
- HMGB1 (PMID 30086328)
- ITGAM (PMID 23825585)

Dasatinib results in increased activity of protein:
- CASP8, CASP9 (PMID 19398150)
- CASP3 (PMID 19100678)

Dasatinib results in increased phosphorylation of protein:
- MAP2K1, MAPK1, MAPK3 (PMID 23825585)

Dasatinib binds to protein mutant form:
- ABL1, BCR (PMID 17684099)

Dasatinib results in decreased activity of protein mutant form:
- ABL1, BCR (PMID 19100678)

Dasatinib affects the localization of protein:
- AIFM1, DIABLO (PMID 20664932)

Dasatinib results in decreased localization of protein:
- SOX17 (PMID 24154490)

Dasatinib results in decreased secretion of protein:
- TNF (PMID 17684099)

Interactions in context:
- Dasatinib inhibits the reaction [[FGF19 protein results in increased phosphorylation of NR1H4 protein] which results in increased expression of ABCG5 mRNA] (PMID 30996006)
- Dasatinib inhibits the reaction [[FGF19 protein results in increased phosphorylation of NR1H4 protein] which results in increased expression of ABCG8 mRNA] (PMID 30996006)
- [Dasatinib co-treated with Vorinostat] results in decreased expression of ABL1 protein mutant form (PMID 17020995)
- [Dasatinib co-treated with Vorinostat] results in decreased phosphorylation of ABL1 protein mutant form (PMID 17020995)
- Dasatinib inhibits the reaction [ABL1 protein mutant form results in increased phosphorylation of CRKL protein] (PMID 19100678, 19878872)
- Dasatinib inhibits the reaction [ABL1 protein results in increased phosphorylation of ABL1 protein] (PMID 19878872)
- Dasatinib inhibits the reaction [Arsenic Trioxide results in increased expression of ACSL1 mRNA] (PMID 29266867)
- Arsenic Trioxide inhibits the reaction [Dasatinib results in increased expression of AGPS mRNA] (PMID 29266867)
- Dasatinib inhibits the reaction [Benzo(a)pyrene affects the localization of AHR protein] (PMID 29545172, 33393179)
- [NVP-AEW541 co-treated with Dasatinib] affects the localization of AIFM1 protein (PMID 20664932)
- AKT1 protein inhibits the reaction [[Dasatinib co-treated with NVP-AEW541] promotes the reaction [BAX protein binds to BAX protein]] (PMID 20664932)
- Dasatinib inhibits the reaction [Allergens results in increased expression of ANPEP protein] (PMID 18180381)
- Arsenic Trioxide inhibits the reaction [Dasatinib results in increased expression of ARPP19 mRNA] (PMID 29266867)
- [Dasatinib co-treated with Arsenic Trioxide] results in decreased expression of ARPP19 mRNA (PMID 29266867)
- [Dasatinib co-treated with Arsenic Trioxide] results in decreased expression of ATAD2 mRNA (PMID 29266867)
- Dasatinib promotes the reaction [Arsenic Trioxide results in increased phosphorylation of ATF2 protein] (PMID 29266867)
- Dasatinib inhibits the reaction [Arsenic Trioxide results in increased expression of ATF4 protein] (PMID 29266867)
- BCL2 protein inhibits the reaction [[Dasatinib co-treated with NVP-AEW541] promotes the reaction [BAX protein binds to BAX protein]] (PMID 20664932)
- [Dasatinib co-treated with NVP-AEW541] promotes the reaction [BAX protein binds to BAX protein] (PMID 20664932)
- [Dasatinib co-treated with NVP-AEW541] results in increased cleavage of BAX protein (PMID 20664932)
- Dasatinib promotes the reaction [BAX protein binds to BAX protein] (PMID 20664932)
- Dasatinib promotes the reaction [Arsenic Trioxide results in increased expression of BBC3 protein] (PMID 29266867)
- [Dasatinib co-treated with NVP-AEW541] results in decreased expression of BCL2 protein (PMID 20664932)
- [Dasatinib co-treated with Vorinostat] results in decreased expression of BCR protein mutant form (PMID 17020995)
- [Dasatinib co-treated with Vorinostat] results in decreased phosphorylation of BCR protein mutant form (PMID 17020995)
- Dasatinib inhibits the reaction [BCR protein mutant form results in increased phosphorylation of CRKL protein] (PMID 19100678)
- Dasatinib binds to and results in decreased activity of BTK protein (PMID 17684099)
- Dasatinib binds to and results in decreased phosphorylation of BTK protein (PMID 18180381)
- Arsenic Trioxide promotes the reaction [Dasatinib results in increased cleavage of CASP3 protein] (PMID 29266867)
- Calcium deficiency inhibits the reaction [Dasatinib results in increased activity of CASP3 protein] (PMID 29803841)
- [Dasatinib co-treated with Arsenic Trioxide] results in increased cleavage of CASP3 protein (PMID 29266867)
- Dasatinib promotes the reaction [Arsenic Trioxide results in increased cleavage of CASP3 protein] (PMID 29266867)
- Dasatinib promotes the reaction [Loratadine results in increased activity of CASP3 protein] (PMID 20570632)
- Dasatinib promotes the reaction [Terfenadine results in increased activity of CASP3 protein] (PMID 20570632)
- Arsenic Trioxide promotes the reaction [Dasatinib results in increased cleavage of CASP9 protein] (PMID 29266867)
- [Dasatinib co-treated with Arsenic Trioxide] results in increased cleavage of CASP9 protein (PMID 29266867)
- Dasatinib promotes the reaction [Arsenic Trioxide results in increased cleavage of CASP9 protein] (PMID 29266867)
- CCL2 inhibits the reaction [Dasatinib results in decreased expression of CTSB protein] (PMID 32512068)
- [CPI-0610 co-treated with Dasatinib] results in decreased expression of CCND1 protein (PMID 32927276)
- [NVP-AEW541 co-treated with Dasatinib] results in decreased expression of CCND1 protein (PMID 20664932)
- [rucaparib co-treated with Dasatinib] results in decreased expression of CCND1 protein (PMID 32927276)
- Dasatinib inhibits the reaction [Allergens results in increased expression of CD164 protein] (PMID 18180381)
- Dasatinib inhibits the reaction [Allergens results in increased expression of CD63 protein] (PMID 18180381)
- [NVP-AEW541 co-treated with Dasatinib] results in decreased expression of CDK4 protein (PMID 20664932)
- [Dasatinib co-treated with Arsenic Trioxide] results in decreased expression of CDK6 mRNA (PMID 29266867)
- [NVP-AEW541 co-treated with Dasatinib] results in decreased expression of CDK6 protein (PMID 20664932)
- Arsenic Trioxide inhibits the reaction [Dasatinib results in decreased expression of CDKN1A protein] (PMID 29266867)
- [NVP-AEW541 co-treated with Dasatinib] results in increased expression of CDKN1A protein (PMID 20664932)
- [Dasatinib co-treated with Vorinostat] results in decreased phosphorylation of CRKL protein (PMID 17020995)
- CXCL8 inhibits the reaction [Dasatinib results in decreased expression of CTSB protein] (PMID 32512068)
- Dasatinib inhibits the reaction [Benzo(a)pyrene results in increased expression of CYP1A1 protein] (PMID 33393179)
- pinocembrin promotes the reaction [Dasatinib inhibits the reaction [Benzo(a)pyrene results in increased expression of CYP1A1 protein]] (PMID 33393179)
- [NVP-AEW541 co-treated with Dasatinib] affects the localization of DIABLO protein (PMID 20664932)
- Dasatinib inhibits the reaction [EGF protein results in increased phosphorylation of EGFR protein] (PMID 20664932)
- EGFR gene mutant form results in increased susceptibility to Dasatinib (PMID 16740687)
- [EGFR gene mutant form results in increased susceptibility to Dasatinib] which results in decreased phosphorylation of STAT3 protein (PMID 16740687)
- Dasatinib inhibits the reaction [Allergens results in increased expression of ENPP3 protein] (PMID 18180381)
- Dasatinib inhibits the reaction [FGF19 protein results in increased phosphorylation of NR1H4 protein] (PMID 30996006)
- Dasatinib inhibits the reaction [[FGF19 protein results in increased phosphorylation of NR1H4 protein] which results in increased export of Cholesterol] (PMID 30996006)
- Dasatinib inhibits the reaction [[FGF19 protein results in increased phosphorylation of NR1H4 protein] which results in increased expression of SCARB1 mRNA] (PMID 30996006)
- [rucaparib co-treated with Dasatinib co-treated with CPI-0610] results in increased expression of H2AX protein (PMID 32927276)
- [rucaparib co-treated with Dasatinib] results in increased expression of H2AX protein (PMID 32927276)
- Arsenic Trioxide inhibits the reaction [Dasatinib results in increased expression of IGFBP7 mRNA] (PMID 29266867)
- IGH gene mutant form results in decreased susceptibility to Dasatinib (PMID 18550857)
- 2-(2-amino-3-methoxyphenyl)-4H-1-benzopyran-4-one inhibits the reaction [Dasatinib results in increased expression of ITGAM protein] (PMID 23825585)
- STAT1 mutant form inhibits the reaction [Dasatinib results in increased expression of ITGAM protein] (PMID 23825585)
- U 0126 inhibits the reaction [Dasatinib results in increased expression of ITGAM protein] (PMID 23825585)
- Dasatinib promotes the reaction [Arsenic Trioxide results in increased phosphorylation of JUN protein] (PMID 29266867)
- Dasatinib binds to and results in decreased phosphorylation of LYN protein (PMID 18180381)
- Dasatinib results in decreased phosphorylation of and results in decreased activity of LYN protein (PMID 17020995)
- 2-(2-amino-3-methoxyphenyl)-4H-1-benzopyran-4-one inhibits the reaction [Dasatinib results in increased phosphorylation of MAP2K1 protein] (PMID 23825585)
- 2-(2-amino-3-methoxyphenyl)-4H-1-benzopyran-4-one inhibits the reaction [Dasatinib results in increased phosphorylation of MAPK1 protein] (PMID 23825585)
- Dasatinib inhibits the reaction [Benzo(a)pyrene results in increased phosphorylation of MAPK1 protein] (PMID 29545172, 33393179)
- [NVP-AEW541 co-treated with Dasatinib] results in decreased phosphorylation of MAPK1 protein (PMID 20664932)
- pinocembrin promotes the reaction [Dasatinib inhibits the reaction [Benzo(a)pyrene results in increased phosphorylation of MAPK1 protein]] (PMID 33393179)
- 2-(2-amino-3-methoxyphenyl)-4H-1-benzopyran-4-one inhibits the reaction [Dasatinib results in increased phosphorylation of MAPK3 protein] (PMID 23825585)
- Dasatinib inhibits the reaction [Benzo(a)pyrene results in increased phosphorylation of MAPK3 protein] (PMID 29545172, 33393179)
- [NVP-AEW541 co-treated with Dasatinib] results in decreased phosphorylation of MAPK3 protein (PMID 20664932)
- pinocembrin promotes the reaction [Dasatinib inhibits the reaction [Benzo(a)pyrene results in increased phosphorylation of MAPK3 protein]] (PMID 33393179)
- [Dasatinib results in decreased phosphorylation of SRC protein] which results in decreased phosphorylation of MET protein (PMID 21106725)
- [Erlotinib Hydrochloride co-treated with Dasatinib] results in decreased phosphorylation of MET protein (PMID 21106725)
- [Dasatinib co-treated with Arsenic Trioxide] results in decreased expression of MSMO1 mRNA (PMID 29266867)
- MSMO1 protein results in decreased susceptibility to Dasatinib (PMID 23125191)
- NSDHL protein results in decreased susceptibility to Dasatinib (PMID 23125191)
- Arsenic Trioxide promotes the reaction [Dasatinib results in increased cleavage of PARP1 protein] (PMID 29266867)
- [Dasatinib co-treated with Arsenic Trioxide] results in increased cleavage of PARP1 protein (PMID 29266867)
- Dasatinib promotes the reaction [Arsenic Trioxide results in increased cleavage of PARP1 protein] (PMID 29266867)
- [rucaparib co-treated with Dasatinib co-treated with CPI-0610] results in increased cleavage of PARP1 protein (PMID 32927276)
- Dasatinib inhibits the reaction [SLC16A2 protein results in increased uptake of Triiodothyronine] (PMID 28119167)
- Dasatinib inhibits the reaction [SLC22A2 protein results in increased uptake of 4-(4-dimethylaminostyryl)-1-methylpyridinium] (PMID 38589558)
- Dasatinib inhibits the reaction [SLC22A2 protein results in increased uptake of Oxaliplatin] (PMID 38589558)
- Dasatinib inhibits the reaction [TGFB1 protein results in increased phosphorylation of SMAD3 protein] (PMID 31652400)
- [CPI-0610 co-treated with Dasatinib] results in decreased phosphorylation of SRC protein (PMID 32927276)
- Dasatinib inhibits the reaction [Benzo(a)pyrene results in increased phosphorylation of SRC protein] (PMID 29545172, 33393179)
- Dasatinib results in decreased phosphorylation of and results in decreased activity of SRC protein (PMID 17020995)
- [Oxygen deficiency co-treated with Dasatinib] results in decreased phosphorylation of SRC protein (PMID 34717917)
- pinocembrin promotes the reaction [Dasatinib inhibits the reaction [Benzo(a)pyrene results in increased phosphorylation of SRC protein]] (PMID 33393179)
- [rucaparib co-treated with Dasatinib] results in decreased phosphorylation of SRC protein (PMID 32927276)
- [Dasatinib co-treated with Arsenic Trioxide] results in decreased expression of STARD4 mRNA (PMID 29266867)
